Lipoprotein biosynthesis (signal peptide cleavage) in Rhodopseudomonas palustris (strain ATCC BAA-98 / CGA009)

Class: Protein modification

Member: Lipoprotein signal peptidase, gene lspA (RPA4376), UniProt Q6N1M9, EC 3.4.23.36
  Release of signal peptides from bacterial membrane prolipoproteins. Hydrolyzes -Xaa-Yaa-Zaa-|-(S,diacylglyceryl)Cys-, in which Xaa is hydrophobic (preferably Leu), and Yaa (Ala or Ser) and Zaa (Gly or Ala) have small, neutral side chains.
  Location: Cell inner membrane; Multi-pass membrane protein
  Evidence for the pathway: by sequence model
